Organism: Drosophila melanogaster

Receptors in cell-cell communication lists:
- [this ligand]: listed by FlyPhoneDB2; other; high rank; annotation

Ligand: Dscam4